Pathway figure: Regulatory mechanisms of WT1 in sex differentiation
Paper: Unveiling the roles of Sertoli cells lineage differentiation in reproductive development and disorders: a review. Yang Gao, et al. Front Endocrinol (Lausanne). 2024;15(NA). PMC11063913, F2
Possible Homo sapiens genes, matched automatically to the figure's text: WT1, SF1, RHO, CDC42, SOX9, AMH

Caption: Regulatory mechanisms of WT1 in sex differentiation. (A) In fetal WT1 + somatic cells, WT1 inhibits their differentiation into Leydig cells by activating the Notch pathway. In Sertoli cells, WT1 persists and promotes the lineage differentiation of Sertoli cells by inhibiting SF1 and activating the non-canonical Wnt pathway. (B) In Sertoli cells, WT1 activates WNT4, which activates two non-canonical Wnt pathways. In the Wnt/PCP signaling pathway, phosphorylated DVL activates Rac and Rho; Rac1 activates JNK; and RHO activates the related helix protein ROCK. JNK and ROCK then work together to regulate cell polarity. In the Wnt/Ca+ signaling pathway, Ca2+ activates PKC, which further stimulates CDC42 and promotes actin polymerization, thereby affecting cell polarity. WT1 promotes the expression of its target gene, WID, which forms a complex with DVL to inhibit WNT3a expression and, thus, β-catenin signaling. However, whether this mechanism exists in Sertoli cells remains to be confirmed. WT1, Wilms’ tumor 1; DVL, phosphorylated Disheveled
